Regulog: Zur - Psychromonadaceae/Aeromonadales
Species: Psychromonadaceae/Aeromonadales
Database: RegPrecise 3
Biological process: Zinc homeostasis
Effector: Zinc ion, (Zn2+)
Regulator family: FUR
Regulator type: Transcription factor
Regulation mode: repressor
Genomes: Moritella sp. PE36 (6 genes); Psychromonas sp. CNPT3 (3 genes); Psychromonas ingrahamii 37 (1 genes); Aeromonas hydrophila subsp. hydrophila ATCC 7966 (5 genes); Aeromonas salmonicida subsp. salmonicida A449 (4 genes); Tolumonas auensis DSM 9187 (4 genes)
Most common sites: AAAATGTATTGTTATAACATAAC, CTATTGTTATGTTATAACATTCG, TAATTGTTATGTTATAACATAAC, GAATTGTTATAATATAACAATTC, CGACTGTTATGTTATATTATAAC, TGGGTGTTATGTTATAACATAAC

Regulated gene orthologs, most conserved first:
- rpmJ (50S ribosomal protein L36): 5 of 6 genomes (PE36_07287, PCNPT3_03852, AHA_1910, ASA_2375, Tola_0309)
- znuC (Zinc ABC transporter, ATP-binding protein ZnuC): 4 of 6 genomes (PE36_02894, AHA_3729, ASA_0557, Tola_2913)
- rpmE (LSU ribosomal protein L31p): 4 of 6 genomes (PE36_07292, PCNPT3_03847, AHA_1911, ASA_2374)
- zip (Predicted zinc transporter, ZIP family): 3 of 6 genomes (PE36_16004, PCNPT3_01665, Ping_3634)
- znuA (Zinc ABC transporter, periplasmic-binding protein ZnuA): 3 of 6 genomes (AHA_3728, ASA_0558, Tola_2915)
- znuB (Zinc ABC transporter, inner membrane permease protein ZnuB): 2 of 6 genomes (AHA_3730, Tola_2914)
- folE2 (GTP cyclohydrolase I (EC 3.5.4.16) type 2): 1 of 6 genomes (PE36_11622)
- yciC (cobalamin synthesis protein/P47K family protein): 1 of 6 genomes (PE36_23371)
